MNXR172829: NAD(P)H dehydrogenase (quinone)

Reaction: NADH + tretazicar = 5-(Aziridin-1-yl)-4-(hydroxyamino)-2-nitrobenzamide + NAD(+)
Not balanced or not checked.
Compounds:
- NADH (MNXM10; chebi:57945), C21H27N7O14P2, charge -2, SMILES NC(=O)C1=CN([C@@H]2O[C@H](COP(=O)([O-])OP(=O)([O-])OC[C@H]3O[C@@H](N4C=NC5=C4N=CN=C5N)[C@H](O)[C@@H]3O)[C@@H](O)[C@H]2O)C=CC1
- tretazicar (MNXM1100419; metacycM:CPD0-2575), C9H8N4O5, charge 0, SMILES NC(=O)C1=C([N+](=O)[O-])C=C([N+](=O)[O-])C(N2CC2)=C1
- 5-(Aziridin-1-yl)-4-(hydroxyamino)-2-nitrobenzamide (MNXM819768; sabiorkM:31063), C9H10N4O4, charge 0, SMILES N=C(O)C1=CC(N2CC2)=C(NO)C=C1[N+](=O)[O-]
- NAD(+) (MNXM8; chebi:57540), C21H26N7O14P2, charge -1, SMILES NC(=O)C1=CC=C[N+]([C@@H]2O[C@H](COP(=O)([O-])OP(=O)([O-])OC[C@H]3O[C@@H](N4C=NC5=C4N=CN=C5N)[C@H](O)[C@@H]3O)[C@@H](O)[C@H]2O)=C1
EC numbers: 1.6.5.2 (NAD(P)H dehydrogenase (quinone))

The same reaction in each source database:
- SABIO-RK 15044: NADH + 5-(Aziridin-1-yl)-2,4-dinitrobenzamide = NAD+ + 5-(Aziridin-1-yl)-4-(hydroxyamino)-2-nitrobenzamide
